Caption: Small non-coding RNAs (ncRNAs) biogenesis. The ncRNAs are transcribed, but not translated. The endogenous siRNA (small interfering RNA (siRNA) can be transcribed from both strands of the DNA, and it can have three double stranded primary forms: cis, trans and hairpin. The nuclear pore for the export of siRNA is still unknown. In the cytoplasm, the primary form of siRNA is processed by a complex of protein called Dicer into a single-stranded RNA. The main stand in kept and the passenger stand is degraded. siRNA forms a complex with the RISC proteins and, by binding with full complementarity to the mRNA, it inhibits its translation. The microRNA (miRNA) is transcribed only from one strand of the DNA into a primary form with multiple hairpin structure. The primary miRNA is cleaved by the protein complex Drosha and it resulted into a single hairpin structure, called the pre-miRNA that is exported into the cytoplasm via the Exportin 5 nuclear pore. In the cytoplasm, it is processed again by the protein complex Drosha into the mature miRNA with only one strand. The miRNA is then loaded into the RISC complex and binds through short regions to the mRNA. The piwi interacting RNAs are different from the other two classes of small ncRNAs. The piwi-interacting RNAs (piRNAs) are transcribed from both strands of the DNA and are directly transcribed into single-stranded form. The primary form can be loaded onto piwi proteins and induce gene silencing in the nucleus, otherwise the piRNA is exported into the cytoplasm, more precisely in the mitochondria, where it is cut into shorter fragments. The piRNA targets the transposons by entering the ping-pong pathway during which the transposon sequence is silenced and the piRNA is amplified. The rectangles framing the DNA signify the region being transcribed, while the arrows indicate the direction of the transcription. The other arrows stand for the proceeding to the next step in the processing of siRNA/miRNA or piRNA, meaning: transcription, cleavage into smaller transcripts, exportation into the cytoplasm, the interaction with mRNA interaction either during the Ping-Pong pathway in the case of piRNA, or RISC-mediated the case of siRNA and miRNA. The red lines illustrate the repression of an interaction.
Paper: A Looking-Glass of Non-Coding RNAs in Oral Cancer. Alexandra Iulia Irimie, et al. Int J Mol Sci. 2017 Dec;18(12):2620. PMC5751223, F1
Pathway figure: Small non-coding RNAs (ncRNAs) biogenesis
